# DLX2
Organism: Homo sapiens
Identifier: Q07687
Protein name: Homeobox protein DLX-2

Regulation collected from pathway and interaction resources:
- MSX1 (Homeobox protein MSX-1) inhibits DLX2 [Lit-BM-17, SIGNOR; PMID 9111364]
- MSX2 (Homeobox protein MSX-2) inhibits DLX2 [HPRD, SIGNOR; PMID 9111364]
- Signalling regulators without a cited paper, each activates DLX2: SIX3 [Wang]
- DLX2 (Homeobox protein DLX-2) induces transcription of DLX2 [ExTRI, NTNU.Curated; PMID 11763998, 11929847, 18086710, 19212323, 21504905]
- PITX2 (Pituitary homeobox 2) induces transcription of DLX2 [ExTRI, TFactS; PMID 11763998, 11929847, 21504905, 23349981]
- FOXJ1 (Forkhead box protein J1) induces transcription of DLX2 [ExTRI, NTNU.Curated; PMID 21504905]
- FOXP3 (Forkhead box protein P3) regulates transcription of DLX2 [HTRIdb; PMID 20554955]
- KMT2A (Histone-lysine N-methyltransferase 2A) induces transcription of DLX2 [Pavlidis2021; PMID 19212323]
- MSX2 (Homeobox protein MSX-2) represses transcription of DLX2 [ExTRI, GEREDB, NTNU.Curated; PMID 11763998]
- Evf2 acts on DLX2 [lncrnadb; PMID 16705037]

Intercellular roles and location: intracellular